Cofactor recycling in Chlamydomonas reinhardtii
Subsystem of Chang2011_MetabolicNetworkReconstruction_ChlamydomonasReinhardtii (BioModels MODEL1106200000), a genome-scale metabolic model of Chlamydomonas reinhardtii. It holds 4 reactions and 10 genes.

- Ferricytochrome c ⇌ Ferrocytochrome c in the chloroplast. ferrocytochrome c recycle, chloroplast, encoded by CRv4_Au5.s16.g6473.t1 or CRv4_Au5.s16.g6082.t1.
- Ferricytochrome b5 ⇌ Ferrocytochrome b5 in the cytosol. ferrocytochrome b5 recycle, cytosol, encoded by CRv4_Au5.s16.g6247.t1 or CRv4_Au5.s16.g6246.t1 or CRv4_Au5.s13.g4561.t1 or CRv4_Au5.s13.g4791.t1 or CRv4_Au5.s16.g6245.t1.
- Electron transfer flavoprotein oxidized + Flavin adenine dinucleotide reduced → Electron transfer flavoprotein reduced + Flavin adenine dinucleotide oxidized in the mitochondria. electron transfer flavoprotein, encoded by CRv4_Au5.s16.g6812.t1 and CRv4_Au5.s27.g10043.t1.
- Electron transfer flavoprotein reduced + Ubiquinone → Electron transfer flavoprotein oxidized + Ubiquinol in the mitochondria. Electron transfer flavoprotein-ubiquinone oxidoreductase, encoded by CRv4_Au5.s2.g8686.t1.